Regulon: Rv0330c regulon
Species: Mycobacterium tuberculosis H37Rv
Database: Abasy Atlas
Regulator gene: hypothetical protein

Activated targets (1):
- Rv0330c, hypothetical protein: weak evidence

Targets with no stated sign (2):
- Rv0331, dehydrogenase/reductase: weak evidence
- pks6, membrane bound polyketide synthase: weak evidence
